Organism: Saccharomyces cerevisiae S288C
EC: 2.4.1.258
Location: Endoplasmic reticulum membrane; Multi-pass membrane protein (Probable)
General function: Involved in transferase activity, transferring hexosyl groups
Specific function: Adds the first Dol-P-Man derived mannose in an alpha-1,3 linkage to Man(5)GlcNAc(2)-PP-Dol. Sensitive to H.mrakii HM-1 killer toxin

## Reactions
(Mannosyl)5-(N-acetylglucosaminyl)2-diphosphodolichol + dolichyl β-D-mannosyl phosphate => Dolichol phosphate + hydron + (Mannosyl)6-(N-acetylglucosaminyl)2-diphosphodolichol
glycan G00006 + dolichyl D-mannosyl phosphate <=> glycan G10595

## Pathways
N-Glycan biosynthesis (PW002501); N-Glycan biosynthesis (ec00510)

## Metabolites
hydron; Dolichol phosphate; dolichyl D-mannosyl phosphate; glycan G00006; glycan G10595; (Mannosyl)5-(N-acetylglucosaminyl)2-diphosphodolichol; (Mannosyl)6-(N-acetylglucosaminyl)2-diphosphodolichol; dolichyl β-D-mannosyl phosphate

## Gene Ontology
Component: organelle; membrane-bounded organelle; intracellular membrane-bounded organelle; endoplasmic reticulum; cell part; membrane part; intrinsic to membrane; integral to membrane
Function: catalytic activity; transferase activity; transferase activity, transferring glycosyl groups; transferase activity, transferring hexosyl groups

## References
PMID 7502586, PMID 7813418, PMID 7754714, PMID 9108275, PMID 8842708, PMID 16847258

Protein: Dolichyl-P-Man:Man(5)GlcNAc(2)-PP-dolichyl mannosyltransferase (ALG3, YBL082C, UniProt P38179); also called Asparagine-linked glycosylation protein 3, Dol-P-Man-dependent alpha(1-3)-mannosyltransferase, Dolichyl-phosphate-mannose--glycolipid alpha-mannosyltransferase, HM-1 killer toxin resistance protein